# tripartite motif-containing protein 21
KEGG ortholog K10651
Symbol: TRIM21, SSA1
EC: 2.3.2.27

Pathways:
* Systemic lupus erythematosus (map05322)

Functional classification:
* KEGG Orthology (KO) > Brite Hierarchies > Protein families: genetic information processing > Messenger RNA biogenesis
* KEGG Orthology (KO) > Brite Hierarchies > Protein families: genetic information processing > Membrane trafficking
* KEGG Orthology (KO) > Brite Hierarchies > Protein families: genetic information processing > Ubiquitin system
* Enzymes > 2. Transferases > 2.3  Acyltransferases > 2.3.2  Aminoacyltransferases > 2.3.2.27  RING-type E3 ubiquitin transferase
* Messenger RNA biogenesis > Eukaryotic type > mRNA surveillance and transport factors > mRNA cycle factors > P-body specific factors
* Membrane trafficking > Autophagy > Other autophagy associated proteins > TRIM-directed selective autophagy
* Ubiquitin system > Ubiquitin ligases (E3) > Single Ring-finger type E3 > TRIM/RBCC proteins

Genes in model organisms:
* Homo sapiens (human): TRIM21
* Mus musculus (house mouse): Trim21
* Rattus norvegicus (rat): Trim21

References:
* Uchil PD et al. TRIM E3 ligases interfere with early and late stages of the retroviral life cycle. PLoS Pathog 4:e16 (2008) doi:10.1371/journal.ppat.0040016
* Wada K and Kamitani T. Autoantigen Ro52 is an E3 ubiquitin ligase. Biochem Biophys Res Commun 339:415-21 (2006) doi:10.1016/j.bbrc.2005.11.029
